A KEGG ortholog group

Pathways:
Two-component system (map02020)

The ortholog described above: two-component system, OmpR family, copper resistance sensor histidine kinase CrdS
KEGG ortholog K29156
Symbol: crdS
EC: 2.7.13.3
